Pathway figure: Cell-autonomous excitation of midbrain dopamine neurons by endocannabinoid-dependent lipid signaling.
Paper: Cell-autonomous excitation of midbrain dopamine neurons by endocannabinoid-dependent lipid signaling. Stephanie C. Gantz, et al. Neuron. ;93(6):1375-1387.e2. PMC5672336, F9
Text mining of the figure suggests these Homo sapiens genes: PLCD4, PLCG1, PLCB3, PLCD3, PLCZ1, PLCB1, PLCE1, PLCG2, PLCD1, KCND3, PLCB2, PLCB4, SH2B2

Caption: Activation of Gq/11 protein-coupled receptors (GqPCR) mobilizes 2-AG through the activation of phospholipase C (PLC), generation of diacylglyercol (DAG), and conversion of DAG to 2-AG by DAG lipase (DAGL). 2-AG inhibits IA by lipid interaction with Kv4.3 channels. 2-AG may be converted to structurally-related metabolites, such as arachidonic acid (AA), through MAG lipase (MAGL) or another enzyme. If produced, AA can inhibit IA by a similar mechanism. This pathway may be activated by calcium entry during high frequency action potential firing, but weakly in comparison to activation of GqPCRs. This cell-autonomous, autocrine signaling mechanism enhances the excitability of dopamine neurons.
